Bilastine H1-Antihistamine Blood Vessel Constriction Action Pathway (SMP0175024, PW176711)

Organism: Homo sapiens
Category: Metabolite Pathway / Drug Action

Proteins
Protein kinase C alpha type (PRKCA, P17252); Histamine H1 receptor (HRH1, P35367); Nitric oxide synthase, endothelial (NOS3, P29474); Voltage-dependent P/Q-type calcium channel subunit alpha-1A (CACNA1A, O00555); Voltage-dependent L-type calcium channel subunit beta-1 (CACNB1, Q02641); Voltage-dependent calcium channel subunit alpha-2/delta-2 (CACNA2D2, Q9NY47); Inositol 1,4,5-trisphosphate receptor type 1 (ITPR1, Q14643); Myosin light chain 3 (MYL3, P08590); Calmodulin-1 (CALM1, P0DP23); Myosin light chain kinase, smooth muscle (MYLK, Q15746); Phospholipase; Calmodulin

Genes in the diagram
GNAQ, PLCB1, PPP1CB

Compounds and other labels in the diagram
Activation; Bilastine; Calcium; Citrulline; diacylglycerol; FAD; Flavin Mononucleotide; Histamine; Hydrogen Ion; Inhibition; Inositol 1,4,5-trisphosphate; L-Arginine; Magnesium; Manganese; NADP; NADPH; Nitric oxide; Oxygen; Phosphatidylinositol 4,5-bisphosphate; Protein; Tetrahydrobiopterin; Water

Summary
Bilastine is a peripheral histamine H1-antagonist used to treat seasonal allergic rhinitis and chronic spontaneous urticaria. H1-antihistamines interfere with the agonist action of histamine at the H1 receptor and are administered to attenuate inflammatory process in order to treat conditions such as allergic rhinitis, allergic conjunctivitis, and urticaria. H1-antihistamines act on H1 receptors in T-cells to inhibit the immune response, in blood vessels to constrict dilated blood vessels, and in smooth muscles of lungs and intestines to relax those muscles. Allergies causes blood vessel dilation which causes swelling (edema) and fluid leakage. Bilastine inhibits the H1 histamine receptor on blood vessel endothelial cells. This normally activates the Gq signalling cascade which activates phospholipase C which catalyzes the production of Inositol 1,4,5-trisphosphate (IP3) and Diacylglycerol (DAG). Because of the inhibition, IP3 doesn't activate the release of calcium from the sarcoplasmic reticulum, and DAG doesn't activate the release of calcium into the cytosol of the endothelial cell. This causes a low concentration of calcium in the cytosol, and it, therefore, cannot bind to calmodulin. Calcium bound calmodulin is required for the activation of the calmodulin-binding domain of nitric oxide synthase. The inhibition of nitric oxide synthesis prevents the activation of myosin light chain phosphatase. This causes an accumulation of myosin light chain-phosphate which causes the muscle to contract and the blood vessel to constrict, decreasing the swelling and fluid leakage from the blood vessels caused by allergens.

References
PMID 22035879, PMID 7913608, PMID 2174351, PMID 11752352, PMID 2890562, PMID 6701456, PMID 1678430, PMID 4074605, PMID 6449094, PMID 6385987, PMID 7925473, PMID 12508121, PMID 3417683, PMID 3357795, PMID 2789520, PMID 11118617, PMID 10760467